RHEA:26027: N(1)-acetylspermidine + O2 + H2O = N-acetylputrescine + 3-aminopropanal + H2O2

Left side:
- N(1)-acetylspermidine [N1-acetylspermidinium(2+)]: CHEBI:58324; formula C9H23N3O, charge 2; SMILES CC(=O)NCCC[NH2+]CCCC[NH3+]
- O2 [dioxygen]: CHEBI:15379; formula O2, charge 0; SMILES O=O
- H2O [water]: CHEBI:15377; formula H2O, charge 0; SMILES O
Right side:
- N-acetylputrescine [N-acetylputrescinium]: CHEBI:58263; formula C6H15N2O, charge 1; SMILES CC(=O)NCCCC[NH3+]
- 3-aminopropanal [3-ammoniopropanal]: CHEBI:58374; formula C3H8NO, charge 1; SMILES [NH3+]CCC=O
- H2O2 [hydrogen peroxide]: CHEBI:16240; formula H2O2, charge 0; SMILES OO
Reaction SMILES (left to right): CC(=O)NCCC[NH2+]CCCC[NH3+].O=O.[H]O[H]>>CC(=O)NCCCC[NH3+].[H]C(=O)CC[NH3+].[H]OO[H]
Status: approved, chemically balanced.

Literature: PMID:18583528
